Data on one enzyme class from the literature (BRENDA) (part 11 of 24)

Inhibitors (-) (continued):
- SB203580 (noncompetitive in the kinase reaction, competitive versus ATP in the ATPase reaction, no classical linear inhibition kinetics at concentrations below 100 nM); Mus musculus [Szafranska 2005b]
- SB203580 (p38 MAP kinase specific inhibitor); Homo sapiens [Tudan 2004]
- SB203580 (p38 MAPK inhibitor); Gallus gallus [Shimo 2005]
- SB203580 (p38 inhibitor); Homo sapiens [Qin 2018]
- SB203580 (p38 isozyme alpha-specific inhibitor); Homo sapiens [Uddin 2004]
- SB203580 (p38 kinase inhibitor,has no effect on hemocyte spreading, impairs sheep red blood cell phagocytosis); Biomphalaria glabrata, Lymnaea stagnalis [Zelck 2007]
- SB203580 (selective to p38 MAPKalpha and -beta isoforms, addition to AS cells reveals marked reduction in coat size, both basal and strain-induced hyaluronan release is significantly reduced, enhances strain-induced ERK1/2 activation but also restricts strain-induced ERK1/2 activation at longer times); Gallus gallus [Lewthwaite 2006]
- SB203580 (specific inhibitor of p38alpha MAP kinase, interaction analysis with immobilized enzyme in a surface plasmon resonance study, binding structure from the cyrstal structure of the enzyme-inhibitor complex); Mus musculus [Bukhtiyarova 2004]
- SB203580-iodo; Homo sapiens [Patel 2008]
- SB203580-sulfone; Homo sapiens [Patel 2008]
- SB220025; Homo sapiens [Patel 2008]
- SB239063; Homo sapiens [Sakurai 2016]
- SB242235; Homo sapiens [Kim 2008, Laufer 2008]
- SC68376; Homo sapiens [Patel 2008]
- SCIO-469; Homo sapiens [Kim 2008]
- siRNA; Mus musculus [Beck 2009]
- skepinone-L (the specificity by which SCD-1 modulates the phospholipid composition and inhibits p38 MAPK signaling (among survival/stress pathways), thereby preventing endoplasmic reticulum stress (but not other SCD-1-dependent responses), suggests selective protein-lipid interactions); Mus musculus [Koeberle 2015]
- SKF86002; Homo sapiens [Patel 2008]
- SP600125; Mus musculus, Homo sapiens, Rattus norvegicus [Pocivavsek 2009, Yanti 2009, Hanajiri 2009, Ohba 2009, Sakurai 2016]
- SP600125 (JNK inhibitor has no effect on hemocyte spreading, impairs sheep red blood cell phagocytosis); Biomphalaria glabrata, Lymnaea stagnalis [Zelck 2007]
- SP600125 (JNK1/2 inhibitor); Homo sapiens [Qin 2018]
- SP600125 (SP600125 inhibits lipopolysaccharide- and lipoteichoic acid-induced iNOS/NO production by reducing lipopolysaccharide- and lipoteichoic acid-induced JNK protein phosphorylation); Mus musculus [Lin 2009]
- SP600125 (a JNK inhibitor); Homo sapiens [Choi 2015]
- SP600125 (inhibitor of JNK); Homo sapiens, Rattus norvegicus [Chen 2008]
- SP600125 (inhibitor of JNK; inhibitor of JNK); Mus musculus [Abidi 2008]
- SR3451; Homo sapiens, Mammalia [Kamenecka 2009]
- SR3576; Homo sapiens, Mammalia [Kamenecka 2009]
- SR3582; Homo sapiens, Mammalia [Kamenecka 2009]
- SR3583; Homo sapiens [Kamenecka 2009]
- SR4018; Homo sapiens, Mammalia [Kamenecka 2009]
- SR4276; Homo sapiens, Mammalia [Kamenecka 2009]
- SR4326; Homo sapiens, Mammalia [Kamenecka 2009]
- SR4642; Homo sapiens, Mammalia [Kamenecka 2009]
- SR4643; Homo sapiens, Mammalia [Kamenecka 2009]
- staurosporine; Schizosaccharomyces pombe, Solanum peruvianum [Toda 1991, Hyun 2010]
- TAK-715; Homo sapiens [Kim 2008]
- tert-butyl 4-(2-[[(5-bromofuran-2-yl)carbonyl]amino]-6-chlorophenyl)piperazine-1-carboxylate; Homo sapiens [Shin 2009]
- trans-4-([4-[3-(4-fluorophenyl)-6,7-dimethylquinoxalin-2-yl]pyridin-2-yl]amino)cyclohexanol; Mus musculus [Koch 2010]
- trans-4-([4-[3-(tetrahydro-2H-pyran-3-yl)-1H-pyrazol-4-yl]pyrimidin-2-yl]amino)cyclohexanol; Homo sapiens [Humphries 2009]
- trans-4-([4-[4-(4-fluorophenyl)-2-(methylsulfanyl)-1H-imidazol-5-yl]pyridin-2-yl]amino)cyclohexanol; Homo sapiens [Laufer 2008]
- trans-4-([4-[6,7-dichloro-3-(4-fluorophenyl)quinoxalin-2-yl]pyridin-2-yl]amino)cyclohexanol; Mus musculus [Koch 2010]
- trans-4-[(4-[2-(methylsulfanyl)-4-[3-(trifluoromethyl)phenyl]-1H-imidazol-5-yl]pyridin-2-yl)amino]cyclohexanol; Homo sapiens [Laufer 2008]
- U0126; Rattus norvegicus, Zea mays, Homo sapiens [Chang 2010, Ding 2009, Sakurai 2016]
- U0126 (MAPK inhibitor, treatment of metaphase egg extracts reduces Mps1 phosphorylation); Xenopus laevis [Zhao 2006]
- U0126 (MEK inhibitor); Homo sapiens [Daouti 2009]
- U0126 (MEK1/2 inhibitor, i.e. 1,4-diamino-2,3-dicyano-1,4-bis[2-aminophenylthio] butadiene); Homo sapiens [Chang 2009]
- U0126 (inhibition of neurite outgrowth induced by ADAMTS4 treatment); Rattus norvegicus [Hamel 2008]
- U0126 (inhibitor of Erk1; inhibitor of Erk2); Homo sapiens, Rattus norvegicus [Chen 2008]
- U0126 (specific inhibitor of ERK); Mus musculus [Otsuka 2005]
- U0126 (the activity of MAPKs is inhibited by treatment of cells with the selective MEK inhibitor); Arabidopsis thaliana [Kohoutova 2015]
- VK19911; Mus musculus [Fitzgerald 2003]
- VX-702; Homo sapiens [Kim 2008]
- VX745; Mus musculus [Fitzgerald 2003]

Ki:
- Ki values of the pseudosubstrates in nano- to micromolar range; eukaryota [Kemp 1991]
- inhibition kinetics; Mus musculus [Bukhtiyarova 2004]
- 0.0000002 mM for 6-chloro-N-cyclopropyl-7-(1-((S)-3-methylmorpholino)phthalazin-6-yl)benzo[d]isoxazol-3-amine (inhibition of p38 MAPK); Homo sapiens [Pettus 2008]
- 0.0000002 mM for N-(S)-sec-butyl-6-(6-methyl-3-(methylamino)benzo[d]isoxazol-7-yl)phthalazin-1-amine (inhibition of p38 MAPK); Homo sapiens [Pettus 2008]
- 0.0000003 mM for 6-methyl-7-(1-((S)-3-methylmorpholino)phthalazin-6-yl)benzo[d]isoxazol-3-amine (inhibition of p38 MAPK); Homo sapiens [Pettus 2008]
- 0.0000003 mM for N,6-dimethyl-7-(1-((R)-3-methylmorpholino)phthalazin-6-yl)-benzo[d]isoxazol-3-amine (inhibition of p38 MAPK); Homo sapiens [Pettus 2008]
- 0.0000003 mM for N-ethyl-6-methyl-7-(1-((S)-3-methylmorpholino)phthalazin-6-yl)benzo[d]isoxazol-3-amine (inhibition of p38 MAPK); Homo sapiens [Pettus 2008]
- 0.0000004 mM for 6-chloro-N-isopropyl-7-(1-((S)-3-methylmorpholino)phthalazin-6-yl)benzo[d]isoxazol-3-amine (inhibition of p38 MAPK); Homo sapiens [Pettus 2008]
- 0.0000004 mM for 7-(1-isopropoxyphthalazin-6-yl)-N,6-dimethylbenzo[d]isoxazol-3-amine (inhibition of p38 MAPK); Homo sapiens [Pettus 2008]
- 0.0000004 mM for N,6-dimethyl-7-(1-((S)-3-methylmorpholino)phthalazin-6-yl)-benzo[d]isoxazol-3-amine (inhibition of p38 MAPK); Homo sapiens [Pettus 2008]
- 0.0000004 mM for N-cyclopropyl-6-methyl-7-(1-o-tolylphthalazin-6-yl)benzo[d]-isoxazol-3-amine (inhibition of p38 MAPK); Homo sapiens [Pettus 2008]
- 0.0000005 mM for 6-(3-(cyclopropylamino)-6-methylbenzo[d]isoxazol-7-yl)-N,N-dimethylphthalazin-1-amine (inhibition of p38 MAPK); Homo sapiens [Pettus 2008]
- 0.0000005 mM for N-isopropyl-6-(6-methyl-3-(methylamino)benzo[d]isoxazol-7-yl)phthalazin-1-amine (inhibition of p38 MAPK); Homo sapiens [Pettus 2008]
- 0.0000006 mM for N-(6-methyl-7-(1-((S)-3-methylmorpholino)phthalazin-6-yl)-benzo[d]isoxazol-3-yl)acetamide (inhibition of p38 MAPK); Homo sapiens [Pettus 2008]
- 0.0000007 mM for N-cyclopropyl-6-methyl-7-(1-((S)-3-methylmorpholino)phthalazin-6-yl)benzo[d]isoxazol-3-amine (inhibition of p38 MAPK); Homo sapiens [Pettus 2008]
- 0.0000008 mM for 1-((S)-4-(6-(3-(cyclopropylamino)-6-methylbenzo[d]isoxazol-7-yl)phthalazin-1-yl)-3-methylpiperazin-1-yl)ethanone (inhibition of p38 MAPK); Homo sapiens [Pettus 2008]
- 0.0000011 mM for 7-(1-isopropylphthalazin-6-yl)-N,6-dimethylbenzo[d]isoxazol-3-amine (inhibition of p38 MAPK); Homo sapiens [Pettus 2008]
- 0.0000014 mM for 4-chloro-N-cyclopropyl-3-[[1-(2,6-difluorophenyl)-1H-pyrazolo[3,4-d]pyridazin-4-yl]amino]benzamide; Homo sapiens [Wurz 2010]
- 0.0000016 mM for 4-chloro-3-[[1-(2-chlorophenyl)-1H-pyrazolo[3,4-d]pyridazin-4-yl]amino]-N-cyclopropylbenzamide; Homo sapiens [Wurz 2010]
- 0.0000016 mM for 4-chloro-N-cyclopropyl-3-[[1-(2,4-difluorophenyl)-7-methyl-1H-pyrazolo[3,4-d]pyridazin-4-yl]amino]benzamide; Homo sapiens [Wurz 2010]
- 0.0000017 mM for 4-chloro-N-cyclopropyl-3-[[1-(2,6-difluorophenyl)-7-methyl-1H-pyrazolo[3,4-d]pyridazin-4-yl]amino]benzamide; Homo sapiens [Wurz 2010]
- 0.0000017 mM for N-cyclopropyl-3-[[1-(2,6-difluorophenyl)-1H-pyrazolo[3,4-d]pyridazin-4-yl]amino]-4-methylbenzamide; Homo sapiens [Wurz 2010]
- 0.000002 mM for (S)-4-[2-(2,3-dimethylphenylamino)-5-methylpyrimidin-4-yl]-N-[1-(3-chlorophenyl)-2-hydroxyethyl]-1H-pyrrole-2-carboxamide (Ki below 0.000002 mM); Homo sapiens [Aronov 2009]
- 0.000002 mM for (S)-4-[2-(2-chloro-4-fluorophenylamino)-5-methylpyrimidin-4-yl]- N-[1-(3-chlorophenyl)-2-hydroxyethyl]-1H-pyrrole-2-carboxamide (Ki below 0.000002 mM, potent, selective, and orally bioavailable inhibitor of ERK); Homo sapiens [Aronov 2009]
- 0.000002 mM for (S)-4-[2-(2-chlorophenylamino)-5-methylpyrimidin-4-yl]-N-[1-phenyl-2-hydroxyethyl]-1H-pyrrole-2-carboxamide (Ki below 0.000002 mM); Homo sapiens [Aronov 2009]
- 0.000002 mM for (S)-4-[2-(2-ethylphenylamino)-5-methylpyrimidin-4-yl]-N-[1-(3-chlorophenyl)-2-hydroxyethyl]-1H-pyrrole-2-carboxamide (Ki below 0.000002 mM); Homo sapiens [Aronov 2009]
- 0.000002 mM for (S)-4-[2-(2-fluorophenylamino)-5-methylpyrimidin-4-yl]-N-[1-phenyl-2-hydroxyethyl]-1H-pyrrole-2-carboxamide (Ki below 0.000002 mM); Homo sapiens [Aronov 2009]
- 0.000002 mM for (S)-4-[2-(2-methylphenylamino)-5-methylpyrimidin-4-yl]-N-[1-(3-chlorophenyl)-2-hydroxyethyl]-1H-pyrrole-2-carboxamide (Ki below 0.000002 mM); Homo sapiens [Aronov 2009]
- 0.000002 mM for (S)-4-[2-(2-methylphenylamino)-5-methylpyrimidin-4-yl]-N-[1-phenyl-2-hydroxyethyl]-1H-pyrrole-2-carboxamide (Ki below 0.000002 mM); Homo sapiens [Aronov 2009]
- 0.000002 mM for (S)-4-[2-(benzo[d]1,3-dioxolylamino)-5-methylpyrimidin-4-yl]-N-[1-(3-chlorophenyl)-2-hydroxyethyl]-1H-pyrrole-2-carboxamide (Ki below 0.000002 mM); Homo sapiens [Aronov 2009]
- 0.000002 mM for (S)-N-(2-hydroxyl-1-phenylethyl)-4-[5-methyl-2-(phenylamino)-pyrimidin-4-yl]-1H-pyrrole-2-carboxamide (Ki below 0.000002 mM); Homo sapiens [Aronov 2009]
- 0.000002 mM for (S)-N-[1-(3-chlorophenyl)-2-hydroxyethyl]-4-[-2-(2,2-difluorobenzo[d][1,3]dioxol-4-ylamino)-5-methylpyrimidin-4-yl]-1H-pyrrole-2-carboxamide (Ki below 0.000002 mM); Homo sapiens [Aronov 2009]
- 0.000002 mM for (S)-N-[1-(3-chlorophenyl)-2-hydroxyethyl]-4-[-2-(2,3-dihydro-1H-inden-4-ylamino)-5-methylpyrimidin-4-yl]-1H-pyrrole-2-carboxamide (Ki below 0.000002 mM); Homo sapiens [Aronov 2009]
- 0.000002 mM for (S)-N-[1-(3-chlorophenyl)-2-hydroxyethyl]-4-[5-methyl-2-(phenylamino)pyrimidin-4-yl]-1H-pyrrole-2-carboxamide (Ki below 0.000002 mM); Homo sapiens [Aronov 2009]
- 0.000002 mM for (S)-N-[1-(3-fluorophenyl)-2-hydroxyethyl]-4-[5-methyl-2-(phenylamino)pyrimidin-4-yl]-1H-pyrrole-2-carboxamide (Ki below 0.000002 mM); Homo sapiens [Aronov 2009]
- 0.000002 mM for (S)-N-[1-(3-methylphenyl)-2-hydroxyethyl]-4-[5-methyl-2-(phenylamino)pyrimidin-4-yl]-1H-pyrrole-2-carboxamide (Ki below 0.000002 mM); Homo sapiens [Aronov 2009]
- 0.000002 mM for 6-methyl-7-(1-((S)-3-methylmorpholino)phthalazin-6-yl)benzo[d]isothiazol-3-amine (inhibition of p38 MAPK); Homo sapiens [Pettus 2008]
- 0.0000021 mM for 4-chloro-N-cyclopropyl-3-[[1-(2,5-difluorophenyl)-1H-pyrazolo[3,4-d]pyridazin-4-yl]amino]benzamide; Homo sapiens [Wurz 2010]
- 0.0000023 mM for 4-chloro-N-cyclopropyl-3-[[1-(4-fluorophenyl)-7-methyl-1H-pyrazolo[3,4-d]pyridazin-4-yl]amino]benzamide; Homo sapiens [Wurz 2010]
- 0.0000027 mM for N-cyclopropyl-3-[[1-(2,4-difluorophenyl)-7-methyl-1H-pyrazolo[3,4-d]pyridazin-4-yl]amino]-4-methylbenzamide; Homo sapiens [Wurz 2010]
- 0.000003 mM for (S)-4-[2-(2,3-dimethylphenylamino)-5-methylpyrimidin-4-yl]-N-[1-(3-chlorophenyl)-2-hydroxyethyl]-1H-pyrrole-2-carboxamide; Homo sapiens [Aronov 2009]
- 0.000003 mM for (S)-4-[2-(2-ethylphenylamino)-5-methylpyrimidin-4-yl]-N-[1-phenyl-2-hydroxyethyl]-1H-pyrrole-2-carboxamide; Homo sapiens [Aronov 2009]
- 0.000003 mM for N-cyclopropyl-3-[[1-(2,4-difluorophenyl)-1H-pyrazolo[3,4-d]pyridazin-4-yl]amino]-4-methylbenzamide; Homo sapiens [Wurz 2010]
- 0.000003 mM for N-cyclopropyl-3-[[1-(2,6-difluorophenyl)-1H-pyrazolo[3,4-d]pyridazin-4-yl]oxy]-4-methylbenzamide; Homo sapiens [Wurz 2010]
- 0.0000033 mM for 4-chloro-N-cyclopropyl-3-[[1-(2,4-difluorophenyl)-1H-pyrazolo[3,4-d]pyridazin-4-yl]amino]benzamide; Homo sapiens [Wurz 2010]
- 0.000004 mM for (S)-4-[2-(2-hydroxyphenylamino)-5-methylpyrimidin-4-yl]-N-[1-phenyl-2-hydroxyethyl]-1H-pyrrole-2-carboxamide; Homo sapiens [Aronov 2009]
- 0.000004 mM for (S)-4-[2-(2-trifluoromethylphenylamino)-5-methylpyrimidin-4-yl]-N-[1-phenyl-2-hydroxyethyl]-1H-pyrrole-2-carboxamide; Homo sapiens [Aronov 2009]
- 0.0000041 mM for N-cyclopropyl-3-[[1-(4-fluorophenyl)-7-methyl-1H-pyrazolo[3,4-d]pyridazin-4-yl]amino]-4-methylbenzamide; Homo sapiens [Wurz 2010]
- 0.0000046 mM for N-cyclopropyl-3-[[1-(3-fluorophenyl)-1H-pyrazolo[3,4-d]pyridazin-4-yl]amino]-4-methylbenzamide; Homo sapiens [Wurz 2010]
- 0.000005 mM for (S)-4-[2-(4-chloro-2-fluorophenylamino)-5-methylpyrimidin-4-yl]-N-[1-(3-chlorophenyl)-2-hydroxyethyl]-1H-pyrrole-2-carboxamide; Homo sapiens [Aronov 2009]
- 0.000005 mM for (S)-4-[2-(4-chloro-2-methylphenylamino)-5-methylpyrimidin-4-yl]-N-[1-(3-chlorophenyl)-2-hydroxyethyl]-1H-pyrrole-2-carboxamide; Homo sapiens [Aronov 2009]
- 0.000005 mM for 4-chloro-N-cyclopropyl-3-[[1-(3-fluorophenyl)-1H-pyrazolo[3,4-d]pyridazin-4-yl]amino]benzamide; Homo sapiens [Wurz 2010]
- 0.0000058 mM for 3-(3-bromo-4-[(2,4-difluorobenzyl)oxy]-6-methyl-2-oxopyridin-1(2H)-yl)-N,4-dimethylbenzamide; Homo sapiens [Hope 2009]
- 0.0000063 mM for N-cyclopropyl-3-[[1-(2,4-difluorophenyl)-7-methyl-1H-pyrazolo[3,4-d]pyridazin-4-yl]oxy]-4-methylbenzamide; Homo sapiens [Wurz 2010]
- 0.0000077 mM for N-cyclopropyl-3-[[1-(4-fluorophenyl)-7-methyl-1H-pyrazolo[3,4-d]pyridazin-4-yl]oxy]-4-methylbenzamide; Homo sapiens [Wurz 2010]
- 0.0000085 mM for 4-chloro-N-cyclopropyl-3-[[1-(4-fluorophenyl)-1H-pyrazolo[3,4-d]pyridazin-4-yl]amino]benzamide; Homo sapiens [Wurz 2010]
- 0.000009 mM for N-[trans-4-([4-[3-(tetrahydro-2H-pyran-3-yl)-1H-pyrazol-4-yl]pyrimidin-2-yl]amino)cyclohexyl]methanesulfonamide; Homo sapiens [Humphries 2009]
- 0.00001 mM for N-cyclopropyl-3-[[1-(2,4-difluorophenyl)-1H-pyrazolo[3,4-d]pyridazin-4-yl]oxy]-4-methylbenzamide; Homo sapiens [Wurz 2010]
- 0.00001 mM for N-cyclopropyl-3-[[1-(2,4-difluorophenyl)-7-methyl-1H-pyrazolo[3,4-d]pyridazin-4-yl]amino]-5-fluoro-4-methylbenzamide; Homo sapiens [Wurz 2010]
- 0.000012 mM for 3-[[1-(2,4-difluorophenyl)-1H-pyrazolo[3,4-d]pyridazin-4-yl]amino]-4-methylbenzamide; Homo sapiens [Wurz 2010]
- 0.000012 mM for N-cyclopentyl-4-[3-(tetrahydro-2H-pyran-3-yl)-1H-pyrazol-4-yl]pyrimidin-2-amine; Homo sapiens [Humphries 2009]
- 0.000012 mM for trans-4-([4-[3-(tetrahydro-2H-pyran-3-yl)-1H-pyrazol-4-yl]pyrimidin-2-yl]amino)cyclohexanol; Homo sapiens [Humphries 2009]
- 0.000013 mM for (S)-N-[1-(3-chlorophenyl)-2-hydroxyethyl]-4-[5-methyl-2(5,6,7,8-tetrahydronaphthalen-1-ylamino)pyrimidin-4-yl]-1H-pyrrole-2-carboxamide; Homo sapiens [Aronov 2009]
- 0.000015 mM for (S)-N-[1-(3-chlorophenyl)-2-hydroxyethyl]-4-[-2-(2,3-dihydrobenzo[b][1,4]dioxin-5-ylamino)-5-methylpyrimidin-4-yl]-1H-pyrrole-2-carboxamide; Homo sapiens [Aronov 2009]
- 0.000016 mM for 6-methyl-7-(1-((S)-3-methylmorpholino)phthalazin-6-yl)-1H-indazol-3-amine (inhibition of p38 MAPK); Homo sapiens [Pettus 2008]
- 0.000016 mM for trans-4-([4-[3-(tetrahydro-2H-pyran-3-yl)-1H-pyrazol-4-yl]pyrimidin-2-yl]amino)cyclohexanol; Homo sapiens [Humphries 2009]
- 0.000017 mM for trans-4-([4-[3-(tetrahydro-2H-pyran-3-yl)-1H-pyrazol-4-yl]pyrimidin-2-yl]amino)cyclohexanol; Homo sapiens [Humphries 2009]
- 0.000021 mM for SB203580 (ATPase reaction versus ATP, pH 7.6, 27°C, recombinant p38 MAPK); Mus musculus [Szafranska 2005b]
- 0.000026 mM for 4-[3-(4-chlorophenyl)-1H-pyrazol-4-yl]-N-cyclopentylpyrimidin-2-amine; Homo sapiens [Humphries 2009]
- 0.000027 mM for 4-[3-(4-chlorophenyl)-1H-pyrazol-4-yl]-N-cyclohexylpyrimidin-2-amine; Homo sapiens [Humphries 2009]
- 0.000028 mM for N-[trans-4-([4-[3-(tetrahydro-2H-pyran-3-yl)-1H-pyrazol-4-yl]pyrimidin-2-yl]amino)cyclohexyl]acetamide; Homo sapiens [Humphries 2009]
- 0.000034 mM for (S)-4-[2-(3-fluoro-2-methylphenylamino)-5-methylpyrimidin-4-yl]-N-[1-(3-chlorophenyl)-2-hydroxyethyl]-1H-pyrrole-2-carboxamide; Homo sapiens [Aronov 2009]
- 0.000036 mM for 3-([4-[3-(tetrahydro-2H-pyran-3-yl)-1H-pyrazol-4-yl]pyrimidin-2-yl]amino)cyclohexanol; Homo sapiens [Humphries 2009]
- 0.000036 mM for 4-chloro-N-cyclopropyl-3-[[1-(2,4-difluorophenyl)-1H-pyrazolo[3,4-d]pyridazin-4-yl]oxy]benzamide; Homo sapiens [Wurz 2010]
- 0.00004 mM for 2-(5-tert-butyl-2-methylfuran-3-yl)-N-(4-[[6-(morpholin-4-ylmethyl)pyridin-3-yl]methyl]-5,8-dihydronaphthalen-1-yl)-2-oxoacetamide; Homo sapiens [Montalban 2008]
- 0.000041 mM for 2-(5-tert-butyl-2-methylfuran-3-yl)-N-[4-(2-morpholin-4-ylethoxy)naphthalen-1-yl]-2-oxoacetamide; Homo sapiens [Montalban 2008]
- 0.000043 mM for N-(1-methylethyl)-4-[3-(tetrahydro-2H-pyran-3-yl)-1H-pyrazol-4-yl]pyrimidin-2-amine; Homo sapiens [Humphries 2009]
- 0.000043 mM for N-cyclopropyl-3-[[1-(2,4-difluorophenyl)-1H-pyrazolo[3,4-d]pyridazin-4-yl]amino]-4-fluorobenzamide; Homo sapiens [Wurz 2010]
- 0.000048 mM for 4-[3-(4-chlorophenyl)-1H-pyrazol-4-yl]-N-(1-methylethyl)pyrimidin-2-amine; Homo sapiens [Humphries 2009]
- 0.000049 mM for 2-[3-tert-butyl-1-(3-methylphenyl)-1H-pyrazol-5-yl]-2-(hydroxyamino)-N-[4-(2-morpholin-4-ylethoxy)naphthalen-1-yl]acetamide; Homo sapiens [Montalban 2008]
- 0.000059 mM for 2-(5-tert-butyl-2-methylfuran-3-yl)-2-oxo-N-[4-(pyrimidin-4-ylamino)-5,8-dihydronaphthalen-1-yl]acetamide; Homo sapiens [Montalban 2008]
- 0.00007 mM for 2-(3-tert-butyl-1-methyl-1H-pyrazol-5-yl)-N-[4-(2-morpholin-4-ylethoxy)naphthalen-1-yl]-2-oxoacetamide; Homo sapiens [Montalban 2008]
- 0.000101 mM for N-(1-methylethyl)-4-[3-[1-(methylsulfonyl)piperidin-4-yl]-1H-pyrazol-4-yl]pyrimidin-2-amine; Homo sapiens [Humphries 2009]
- 0.000151 mM for 4-[3-(4-chlorophenyl)-1H-pyrazol-4-yl]-N-cyclopropylpyrimidin-2-amine; Homo sapiens [Humphries 2009]
- 0.000162 mM for N-(1-methylethyl)-4-[3-(6-methylpyridin-3-yl)-1H-pyrazol-4-yl]pyrimidin-2-amine; Homo sapiens [Humphries 2009]
- 0.000169 mM for N-(1-methylethyl)-4-[3-(tetrahydro-2H-pyran-4-yl)-1H-pyrazol-4-yl]pyrimidin-2-amine; Homo sapiens [Humphries 2009]
- 0.000315 mM for (3R)-3-([4-[3-(4-chlorophenyl)-1H-pyrazol-4-yl]pyrimidin-2-yl]amino)butanoic acid; Homo sapiens [Humphries 2009]
- 0.000381 mM for N-(1-methylethyl)-4-[3-(tetrahydro-2H-pyran-2-yl)-1H-pyrazol-4-yl]pyrimidin-2-amine; Homo sapiens [Humphries 2009]
- 0.00046 mM for 2-(5-tert-butyl-2-methylfuran-3-yl)-2-oxo-N-[4-(pyrimidin-2-ylamino)-5,8-dihydronaphthalen-1-yl]acetamide; Homo sapiens [Montalban 2008]
- 0.00053 mM for N-(1-methylethyl)-4-(3-piperidin-3-yl-1H-pyrazol-4-yl)pyrimidin-2-amine; Homo sapiens [Humphries 2009]
- 0.00067 mM for (R)-N-(2-hydroxyl-1-phenylethyl)-4-[5-methyl-2-(phenylamino)-pyrimidin-4-yl]-1H-pyrrole-2-carboxamide; Homo sapiens [Aronov 2009]
- 0.00157 mM for 4-[3-(4-chlorophenyl)-1H-pyrazol-4-yl]-N-(1-methylpiperidin-4-yl)pyrimidin-2-amine; Homo sapiens [Humphries 2009]
- 0.00206 mM for 4-[3-(4-chlorophenyl)-1H-pyrazol-4-yl]-N-methylpyrimidin-2-amine; Homo sapiens [Humphries 2009]
- 0.00273 mM for N-(1-methylethyl)-4-(1H-pyrazol-4-yl)pyrimidin-2-amine; Homo sapiens [Humphries 2009]
- 0.187 mM for AMP-PCP (kinase reaction, pH 7.6, 27°C, recombinant p38 MAPK); Mus musculus [Szafranska 2005b]
- 0.242 mM for AMP-PCP (ATPase reaction versus ATP, pH 7.6, 27°C, recombinant p38 MAPK); Mus musculus [Szafranska 2005b]
- 2 mM for ADP (above, pH 7.6, 27°C, recombinant p38 MAPK); Mus musculus [Szafranska 2005b]

Enzyme: EC 2.7.11.24: mitogen-activated protein kinase.

References:
[Kemp 1991] Kemp, B.E.; Pearson, R.B.; House, M. Pseudosubstrate-based peptide inhibitors (1991), Methods Enzymol., 201, 287-304.
[Toda 1991] Toda, T.; Shimanuki, M.; Yanagida, M. Fission yeast genes that confer resistance to staurosporine encode an AP-1-like transcription factor and a protein kinase related to the mammalian ERK1/MAP2 and budding yeast FUS3 and KSS1 kinases (1991), Genes Dev., 5, 60-73.
[Otsuka 2005] Otsuka, M.; Goto, K.; Tsuchiya, S.; Aramaki, Y. Phosphatidylserine-specific receptor contributes to TGF-beta production in macrophages through a MAP kinase, ERK (2005), Biol. Pharm. Bull., 28, 1707-1710.
[Tudan 2004] Tudan, C.; Jackson, J.K.; Higo, T.T.; Hampong, M.; Pelech, S.L.; Burt, H.M. Calcium pyrophosphate dihydrate crystal associated induction of neutrophil activation and repression of TNF-alpha-induced apoptosis is mediated by the p38 MAP kinase (2004), Cell. Signal., 16, 211-221.
[Szafranska 2005b] Szafranska, A.E.; Dalby, K.N. Kinetic mechanism for p38 MAP kinase alpha. A partial rapid-equilibrium random-order ternary-complex mechanism for the phosphorylation of a protein substrate (2005), FEBS J., 272, 4631-4645.
[Shimo 2005] Shimo, T.; Koyama, E.; Sugito, H.; Wu, C.; Shimo, S.; Pacifici, M. Retinoid signaling regulates CTGF expression in hypertrophic chondrocytes with differential involvement of MAP kinases (2005), J. Bone Miner. Res., 20, 867-877.
[Fitzgerald 2003] Fitzgerald, C.E.; Patel, S.B.; Becker, J.W.; Cameron, P.M.; Zaller, D.; Pikounis, V.B.; O'Keefe, S.J.; Scapin, G. Structural basis for p38alpha MAP kinase quinazolinone and pyridol-pyrimidine inhibitor specificity (2003), Nat. Struct. Biol., 10, 764-769.
[Uddin 2004] Uddin, S.; Ah-Kang, J.; Ulaszek, J.; Mahmud, D.; Wickrema, A. Differentiation stage-specific activation of p38 mitogen-activated protein kinase isoforms in primary human erythroid cells (2004), Proc. Natl. Acad. Sci. USA, 101, 147-152.
[Bukhtiyarova 2004] Bukhtiyarova, M.; Northrop, K.; Chai, X.; Casper, D.; Karpusas, M.; Springman, E. Improved expression, purification, and crystallization of p38alpha MAP kinase (2004), Protein Expr. Purif., 37, 154-161.
[Zhao 2006] Zhao, Y.; Chen, R.H. Mps1 phosphorylation by MAP kinase is required for kinetochore localization of spindle-checkpoint proteins (2006), Curr. Biol., 16, 1764-1769.
[Zelck 2007] Zelck, U.E.; Gege, B.E.; Schmid, S. Specific inhibitors of mitogen-activated protein kinase and PI3-K pathways impair immune responses by hemocytes of trematode intermediate host snails (2007), Dev. Comp. Immunol., 31, 321-331.
[Lewthwaite 2006] Lewthwaite, J.C.; Bastow, E.R.; Lamb, K.J.; Blenis, J.; Wheeler-Jones, C.P.; Pitsillides, A.A. A specific mechanomodulatory role for p38 MAPK in embryonic joint articular surface cell MEK-ERK pathway regulation (2006), J. Biol. Chem., 281, 11011-11018.
[Patel 2008] Patel, R.; Lebrun, L.A.; Wang, S.; Howett, L.J.; Thompson, P.A.; Appleman, J.R.; Li, B. ATLAS - a high-throughput affinity-based screening technology for soluble proteins: technology application using p38 MAP kinase (2008), Assay Drug Dev. Technol., 6, 55-68.
[Kim 2008] Kim, D.K.; Lim, J.H.; Lee, J.A.; Dewang, P.M. Synthesis and biological evaluation of trisubstituted imidazole derivatives as inhibitors of p38alpha mitogen-activated protein kinase (2008), Bioorg. Med. Chem. Lett., 18, 4006-4010.
[Montalban 2008] Montalban, A.G.; Boman, E.; Chang, C.D.; Ceide, S.C.; Dahl, R.; Dalesandro, D.; Delaet, N.G.; Erb, E.; Gibbs, A.; Kahl, J.; Kessler, L.; Lundstroem, J.; Miller, S.; Nakanishi, H.; Roberts, E.; Saiah, E.; Sullivan, R.; Wang, Z.; Larson, C.J. Reverse alpha-ketoamide-based p38 MAP kinase inhibitors (2008), Bioorg. Med. Chem. Lett., 18, 5456-5459.
[Chen 2008] Chen, L.; Liu, L.; Huang, S. Cadmium activates the mitogen-activated protein kinase (MAPK) pathway via induction of reactive oxygen species and inhibition of protein phosphatases 2A and 5 (2008), Free Radic. Biol. Med., 45, 1035-1044.
[Abidi 2008] Abidi, P.; Zhang, H.; Zaidi, S.M.; Shen, W.J.; Leers-Sucheta, S.; Cortez, Y.; Han, J.; Azhar, S. Oxidative stress-induced inhibition of adrenal steroidogenesis requires participation of p38 mitogen-activated protein kinase signaling pathway (2008), J. Endocrinol., 198, 193-207.
[Laufer 2008] Laufer, S.A.; Hauser, D.R.; Domeyer, D.M.; Kinkel, K.; Liedtke, A.J. Design, synthesis, and biological evaluation of novel tri- and tetrasubstituted imidazoles as highly potent and specific ATP-mimetic inhibitors of p38 MAP kinase: focus on optimized interactions with the enzymes surface-exposed front region (2008), J. Med. Chem., 51, 4122-4149.
[Pettus 2008] Pettus, L.H.; Xu, S.; Cao, G.Q.; Chakrabarti, P.P.; Rzasa, R.M.; Sham, K.; Wurz, R.P.; Zhang, D.; Middleton, S.; Henkle, B.; Plant, M.H.; Saris, C.J.; Sherman, L.; Wong, L.M.; Powers, D.A.; Tudor, Y.; Yu, V.; Lee, M.R.; Syed, R.; Hsieh, F.; Tasker, A.S. 3-amino-7-phthalazinylbenzoisoxazoles as a novel class of potent, selective, and orally available inhibitors of p38alpha mitogen-activated protein kinase (2008), J. Med. Chem., 51, 6280-6292.
[Hamel 2008] Hamel, M.G.; Ajmo, J.M.; Leonardo, C.C.; Zuo, F.; Sandy, J.D.; Gottschall, P.E. Multimodal signaling by the ADAMTSs (a disintegrin and metalloproteinase with thrombospondin motifs) promotes neurite extension (2008), Exp. Neurol., 210, 428-440.
[Chang 2009] Chang, C.H.; Yu, F.Y.; Wang, L.T.; Lin, Y.S.; Liu, B.H. Activation of ERK and JNK signaling pathways by mycotoxin citrinin in human cells (2009), Toxicol. Appl. Pharmacol., 237, 281-287.
[Pocivavsek 2009] Pocivavsek, A.; Rebeck, G.W. Inhibition of c-Jun N-terminal kinase increases apoE expression in vitro and in vivo (2009), Biochem. Biophys. Res. Commun., 387, 516-520.
[Beck 2009] Beck, I.M.; Berghe, W.V.; Gerlo, S.; Bougarne, N.; Vermeulen, L.; De Bosscher, K.; Haegeman, G. Glucocorticoids and mitogen- and stress-activated protein kinase 1 inhibitors: possible partners in the combat against inflammation (2009), Biochem. Pharmacol., 77, 1194-1205.
[Yanti 2009] Yanti, H.K.; Lee, M.; Kim, D.; Hwang, J.K. Inhibitory effect of panduratin A on c-Jun N-terminal kinase and activator protein-1 signaling involved in Porphyromonas gingivalis supernatant-stimulated matrix metalloproteinase-9 expression in human oral epidermoid cells (2009), Biol. Pharm. Bull., 32, 1770-1775.
[Humphries 2009] Humphries, P.S.; Lafontaine, J.A.; Agree, C.S.; Alexander, D.; Chen, P.; Do, Q.Q.; Li, L.Y.; Lunney, E.A.; Rajapakse, R.J.; Siegel, K.; Timofeevski, S.L.; Wang, T.; Wilhite, D.M. Synthesis and SAR of 4-substituted-2-aminopyrimidines as novel c-Jun N-terminal kinase (JNK) inhibitors (2009), Bioorg. Med. Chem. Lett., 19, 2099-2102.
[Shin 2009] Shin, Y.; Chen, W.; Habel, J.; Duckett, D.; Ling, Y.Y.; Koenig, M.; He, Y.; Vojkovsky, T.; LoGrasso, P.; Kamenecka, T.M. Synthesis and SAR of piperazine amides as novel c-jun N-terminal kinase (JNK) inhibitors (2009), Bioorg. Med. Chem. Lett., 19, 3344-3347.
[Wurz 2010] Wurz, R.P.; Pettus, L.H.; Henkle, B.; Sherman, L.; Plant, M.; Miner, K.; McBride, H.J.; Wong, L.M.; Saris, C.J.; Lee, M.R.; Chmait, S.; Mohr, C.; Hsieh, F.; Tasker, A.S. Part 2: Structure-activity relationship (SAR) investigations of fused pyrazoles as potent, selective and orally available inhibitors of p38alpha mitogen-activated protein kinase (2010), Bioorg. Med. Chem. Lett., 20, 1680-1684.
[Hyun 2010] Hyun, T.K.; Havlicek, L.; Strnad, M.; Roitsch, T. Trisubstituted purines are useful tools for developing potent plant mitogen-activated protein kinase inhibitors (2010), Biosci. Biotechnol. Biochem., 74, 553-557.
[Daouti 2009] Daouti, S.; Wang, H.; Li, W.H.; Higgins, B.; Kolinsky, K.; Packman, K.; Specian, A.; Kong, N.; Huby, N.; Wen, Y.; Xiang, Q.; Podlaski, F.J.; He, Y.; Fotouhi, N.; Heimbrook, D.; Niu, H. Characterization of a novel mitogen-activated protein kinase kinase 1/2 inhibitor with a unique mechanism of action for cancer therapy (2009), Cancer Res., 69, 1924-1932.
[Lin 2009] Lin, H.Y.; Shen, S.C.; Lin, C.W.; Wu, M.S.; Chen, Y.C. Cobalt protoporphyrin inhibition of lipopolysaccharide or lipoteichoic acid-induced nitric oxide production via blocking c-Jun N-terminal kinase activation and nitric oxide enzyme activity (2009), Chem. Biol. Interact., 180, 202-210.
[Chang 2010] Chang, Y.; Wang, S.J. Hypericin, the active component of St. Johns wort, inhibits glutamate release in the rat cerebrocortical synaptosomes via a mitogen-activated protein kinase-dependent pathway (2010), Eur. J. Pharmacol., 634, 53-61.
[Kamenecka 2009] Kamenecka, T.; Habel, J.; Duckett, D.; Chen, W.; Ling, Y.Y.; Frackowiak, B.; Jiang, R.; Shin, Y.; Song, X.; LoGrasso, P. Structure-activity relationships and X-ray structures describing the selectivity of aminopyrazole inhibitors for c-Jun N-terminal kinase 3 (JNK3) over p38 (2009), J. Biol. Chem., 284, 12853-12861.
[Hanajiri 2009] Hanajiri, K.; Mitsui, H.; Maruyama, T.; Hashimoto, N.; Sata, M.; Omata, M. Echographic detection of diethylnitrosamine-induced liver tumors in rats and the effect of the intratumoral injection of an inhibitor of c-Jun N-terminal kinase (2009), J. Gastroenterol. Hepatol., 24, 866-871.
[Aronov 2009] Aronov, A.M.; Tang, Q.; Martinez-Botella, G.; Bemis, G.W.; Cao, J.; Chen, G.; Ewing, N.P.; Ford, P.J.; Germann, U.A.; Green, J.; Hale, M.R.; Jacobs, M.; Janetka, J.W.; Maltais, F.; Markland, W.; Namchuk, M.N.; Nanthakumar, S.; Poondru, S.; Straub, J.; ter Haar, E.; Xie, X. Structure-guided design of potent and selective pyrimidylpyrrole inhibitors of extracellular signal-regulated kinase (ERK) using conformational control (2009), J. Med. Chem., 52, 6362-6368.
[Koch 2010] Koch, P.; Jahns, H.; Schattel, V.; Goettert, M.; Laufer, S. Pyridinylquinoxalines and pyridinylpyridopyrazines as lead compounds for novel p38 alpha mitogen-activated protein kinase inhibitors (2010), J. Med. Chem., 53, 1128-1137.
[Ohba 2009] Ohba, S.; Hirose, Y.; Kawase, T.; Sano, H. Inhibition of c-Jun N-terminal kinase enhances temozolomide-induced cytotoxicity in human glioma cells (2009), J. Neurooncol., 95, 307-316.
[Hope 2009] Hope, H.R.; Anderson, G.D.; Burnette, B.L.; Compton, R.P.; Devraj, R.V.; Hirsch, J.L.; Keith, R.H.; Li, X.; Mbalaviele, G.; Messing, D.M.; Saabye, M.J.; Schindler, J.F.; Selness, S.R.; Stillwell, L.I.; Webb, E.G.; Zhang, J.; Monahan, J.B. Anti-inflammatory properties of a novel N-phenyl pyridinone inhibitor of p38 mitogen-activated protein kinase: preclinical-to-clinical translation (2009), J. Pharmacol. Exp. Ther., 331, 882-895.
[Ding 2009] Ding, H.; Zhang, A.; Wang, J.; Lu, R.; Zhang, H.; Zhang, J.; Jiang, M. Identity of an ABA-activated 46 kDa mitogen-activated protein kinase from Zea mays leaves: partial purification, identification and characterization (2009), Planta, 230, 239-251.
[Sakurai 2016] Sakurai, T.; Yoshiga, D.; Ariyoshi, W.; Okinaga, T.; Kiyomiya, H.; Furuta, J.; Yoshioka, I.; Tominaga, K.; Nishihara, T. Essential role of mitogen-activated protein kinases in IL-17A-induced MMP-3 expression in human synovial sarcoma cells (2016), BMC Res. Notes, 9, 68.
[Koeberle 2015] Koeberle, A.; Pergola, C.; Shindou, H.; Koeberle, S.C.; Shimizu, T.; Laufer, S.A.; Werz, O. Role of p38 mitogen-activated protein kinase in linking stearoyl-CoA desaturase-1 activity with endoplasmic reticulum homeostasis (2015), FASEB J., 29, 2439-2449.
[Choi 2015] Choi, Y.H.; Yang, D.J.; Kulkarni, A.; Moh, S.H.; Kim, K.W. Mycosporine-like amino acids promote wound healing through focal adhesion kinase (FAK) and mitogen-activated protein kinases (MAP kinases) signaling pathway in keratinocytes (2015), Mar. Drugs, 13, 7055-7066.
[Kohoutova 2015] Kohoutova, L.; Kourova, H.; Nagy, S.K.; Volc, J.; Halada, P.; Meszaros, T.; Meskiene, I.; Boegre, L.; Binarova, P. The Arabidopsis mitogen-activated protein kinase 6 is associated with gamma-tubulin on microtubules, phosphorylates EB1c and maintains spindle orientation under nitrosative stress (2015), New Phytol., 207, 1061-1074.
[Qin 2018] Qin, W.; Li, S.; Miao, Y.; Shi, Q.; Wang, Y.; Li, J.; Chen, Z.; Wang, J.; Ling, C. Triptolide induces mitochondrial apoptosis through modulating dual specificity phosphatase 1/mitogen-activated protein kinases cascade in osteosarcoma cells (2018), Neoplasma, 65, 21-33 .